Reaction: Cyanide ion (MNXM1092722) + thiosulfate (MNXM1094289) = thiocyanate (MNXM1363636) + sulfite (MNXM726339)
Not balanced or not checked.
Compounds:
- Cyanide ion (MNXM1092722; biggM:cn)
- thiosulfate (MNXM1094289; chebi:33542), HO3S2, charge -1, SMILES [H]SS(=O)(=O)[O-]
- thiocyanate (MNXM1363636; chebi:18022), CNS, charge -1, SMILES N#C[S-]
- sulfite (MNXM726339; chebi:17359), O3S, charge -2, SMILES O=S([O-])[O-]

The same reaction in each source database:
- BiGG: Sulfite + Thiocyanate = Cyanide ion + Thiosulfate

Names: Sulfurtransferase (thiosulfate)

Source identifiers: BiGG SULFT
MetaNetX MNXR162798
